# MGD2 (Monogalactosyldiacylglycerol synthase 2, chloroplastic, O82730), Arabidopsis thaliana

Lipid metabolism enzyme curated in SwissLipids (SLP:000001445). Curated reactions: 3.

1. 1,2-di-(9Z,12Z-octadecadienoyl)-sn-glycerol + UDP-alpha-D-galactose => UDP + 1,2-di-(9Z,12Z-octadecadienoyl)-3-beta-D-galactosyl-sn-glycerol + H+ (RHEA:48493)
2. UDP-alpha-D-galactose + 1-(9Z-octadecenoyl)-2-hexadecanoyl-sn-glycerol => UDP + 1-(9Z-octadecenoyl)-2-hexadecanoyl-3-beta-D-galactosyl-sn-glycerol + H+ (RHEA:48497)
3. 1,2-di-(9Z-octadecenoyl)-sn-glycerol + UDP-alpha-D-galactose => 1,2-di-(9Z-octadecenoyl)-3-beta-D-galactosyl-sn-glycerol + UDP + H+ (RHEA:48481)